MNXR124534: 6-phosphofructo-2-kinase

Reaction: H(+) (MNXM1) + ADP (MNXM40333) + beta-D-fructose 2,6-bisphosphate (MNXM739220) = ATP (MNXM3) + keto-D-fructose 6-phosphate (MNXM89629)
Mass and charge balanced.
Compounds:
- H(+) (MNXM1; mnx:PROTON), H, charge 1, SMILES [H+]
- ADP (MNXM40333; chebi:456216), C10H12N5O10P2, charge -3, SMILES NC1=NC=NC2=C1N=CN2[C@@H]1O[C@H](COP(=O)([O-])OP(=O)([O-])[O-])[C@@H](O)[C@H]1O
- beta-D-fructose 2,6-bisphosphate (MNXM739220; chebi:58579), C6H10O12P2, charge -4, SMILES O=P([O-])([O-])OC[C@H]1O[C@@](CO)(OP(=O)([O-])[O-])[C@@H](O)[C@@H]1O
- ATP (MNXM3; chebi:30616), C10H12N5O13P3, charge -4, SMILES NC1=NC=NC2=C1N=CN2[C@@H]1O[C@H](COP(=O)([O-])OP(=O)([O-])OP(=O)([O-])[O-])[C@@H](O)[C@H]1O
- keto-D-fructose 6-phosphate (MNXM89629; chebi:57579), C6H11O9P, charge -2, SMILES O=C(CO)[C@@H](O)[C@H](O)[C@H](O)COP(=O)([O-])[O-]
EC numbers: 2.7.1.105 (6-phosphofructo-2-kinase); 2.7.1.11 (6-phosphofructokinase)

The same reaction in each source database:
- SABIO-RK 1114: ATP + D-Fructose 6-phosphate = ADP + D-Fructose 2,6-bisphosphate
- SABIO-RK 7827: ATP + D-Fructose 6-phosphate = ADP + beta-D-Fructose 2,6-bisphosphate
- VMH PFK26: ATP + D-Fructose 6-phosphate => h + ADP + beta-D-fructofuranose 2,6-bisphosphate(4-)
